Type: natural product, approved drug

Targets:
- δ receptor [OPRD1] (agonist, full agonist; pKi 6.9; human; PMID 9686407)
- κ receptor [Oprk1] (agonist, partial agonist; pKi 6.7-7.0; rat; PMID 8240267, 8234341)
- κ receptor [OPRK1] (agonist, partial agonist; pKi 7.3; human; PMID 9686407)
- μ receptor [OPRM1] (agonist, full agonist; pKi 9.0; human; PMID 9686407, 2549383)
- μ receptor [Oprm1] (agonist, partial agonist; pKi 7.9; rat; PMID 8114680)

Ligand: morphine